SynGO synapse annotation of Dgki
GO-CAM causal activity model. Organism: Rattus norvegicus.
Rationale: DGKI was localized in cell bodies, dendrites, dendritic spines, and axon terminals. 26/01/2018 Pim Authors state: - "In the cerebellar Purkinje and molecular layers, DGKι signals were detected in cell bodies, dendritic spines, and axon terminals (Figure 3E-G). " - "Quantitative analysis indicated that DGKι signals are present in 13.3±2.5% of axon terminals and 44.2±4.0% of dendritic spines in the hippocampal CA1 region (n=3 animals for wild type (WT) and knockout (KO); total area analysed, 232.2 μm2/animal). ". Experimental description: Materials and methods Animals Sprague-Dawley rats (280-300 g) were used for rat neuron culture, in vivo coimmunoprecipitation, immunoblot analysis, and electron microscopy.

Annotated activities:
1. activity of Dgki [electron microscopy, immunodetection assay: PMID 21119615]
   occurs in: extrinsic component of presynaptic active zone membrane (part of glutamatergic synapse (part of cerebellum)) [PMID 21119615]
2. activity of Dgki [electron microscopy, immunodetection assay: PMID 21119615]
   occurs in: extrinsic component of presynaptic active zone membrane (part of glutamatergic synapse (part of hippocampal formation)) [PMID 21119615]

Gene products: Dgki